ELF2: innate immunity interactions
Curated in InnateDB. Organism: Homo sapiens.

- ELF2 interacts with EGR1 (transcriptional regulation; ELF2 dna). chromatin immunoprecipitation assay, prostate cancer cell line, PMID 19032775
- ELF2 interacts with ELAVL1 (physical association; ELF2 rna). anti bait coimmunoprecipitation, epithelial cell, cervical cancer cell line, PMID 19322201
- ELF2 interacts with LYN (physical association). electrophoretic mobility shift assay, PMID 11108721; unspecified method, PMID 8756667